# ribose 1,5-bisphosphokinase (ATP-binding protein phnN, phnN, UniProt P16690)

Organism: Escherichia coli K-12
EC: 2.7.4.23

## Reactions catalysed
Ribose 1,5-bisphosphate + Adenosine triphosphate => Adenosine diphosphate + Phosphoribosyl pyrophosphate

## Function
Involved in protein binding. Belongs to an operon involved in alkylphosphonate uptake and C-P lyase. Exact function not known.